Top3b (MGI:MGI:1333803)
Organism: Mus musculus
Type: Gene Ontology causal activity model

Annotated activities:
- Top3b acts causally upstream of or within chromosome segregation [mutant phenotype: PMID 12591952]
Other statements:
- Top3b (located in condensed chromosome) [direct assay: PMID 12591952]